A drug

[Properties]
- Formula: C62H86N12O16
- Exact mass: 1254.6285
- Mol weight: 1255.42
- Type: NRP
- Source: Streptomyces parvullus
- Sequence: 0 4MHA  1 Thr  2 D-Val  3 Pro  4 Sar  5 Val (Cyclization: 1-5, Dimer)

[Efficacy]
- Antineoplastic

[Diseases]
- Wilms tumor
- Rhabdomyosarcoma
- Ewings sarcoma
- Testicular cancer
- Solid malignancies

[Targets]
- RNA polymerase

This drug is Dactinomycin (USP).
KEGG drug D00214
Also called: Actinomycin D (JP19); Cosmegen (TN)

[Classification]
- Anatomical Therapeutic Chemical (ATC) classification > L ANTINEOPLASTIC AND IMMUNOMODULATING AGENTS > L01 ANTINEOPLASTIC AGENTS > L01D CYTOTOXIC ANTIBIOTICS AND RELATED SUBSTANCES > L01DA Actinomycines > L01DA01 Dactinomycin
- USP drug classification > Antineoplastics > Antineoplastics, Other > Antineoplastics, Miscellaneous > Dactinomycin
- Therapeutic category of drugs in Japan > 4  Agents affecting cellular function > 42  Antineoplastics > 423  Antibiotics > 4233  Actinomycin D
- Drugs listed in the Japanese Pharmacopoeia > Chemicals

[Comment]
- Same as: C06770
- Therapeutic category: 4233
- ATC code: L01DA01
- Product: D00214<JP/US>

[Cross-references]
- CAS: 50-76-0
- PubChem: 7847281
- ChEBI: 27666
- LigandBox: D00214
- J-GLOBAL: J3.209C
